EC 2.5.1.108: 2-(3-amino-3-carboxypropyl)histidine synthase (BRENDA)
Synonyms: diphthamide biosynthesis protein 2, diphthine synthase, Dph1-Dph2, Dph2, DPH4, PhDph2, S-adenosyl-L-methionine:L-histidine 3-amino-3-carboxypropyltransferase
MetaCyc pathways: diphthamide biosynthesis I (archaea); diphthamide biosynthesis II (eukaryotes)

Liu, S.; Milne, G.T.; Kuremsky, J.G.; Fink, G.R.; Leppla, S.H. Identification of the proteins required for biosynthesis of diphthamide, the target of bacterial ADP-ribosylating toxins on translation elongation factor 2 (2004), Mol. Cell. Biol., 24, 9487-9497.
Organisms: Mus musculus, Saccharomyces cerevisiae
Protein: Dph2 (Q9CR25) [Mus musculus]; DPH2 (P32461) [Saccharomyces cerevisiae]
Reaction and mechanism: S-adenosyl-L-methionine + L-histidine-[translation elongation factor 2] = S-methyl-5'-thioadenosine + 2-[(3S)-3-amino-3-carboxypropyl]-L-histidine-[translation elongation factor 2] (The relevant histidine of translation elongation factor 2 is His715 in mammals, His699 in yeast and His600 in Pyrococcus horikoshii) [Mus musculus]
Natural substrates and products: S-adenosyl-L-methionine + L-histidine699-[translation elongation factor 2] -> S-methyl-5'-thioadenosine + 2-[(3S)-3-amino-3-carboxypropyl]-L-histidine699-[translation elongation factor 2] (the enzyme is involved in diphthamide biosynthesis) [Saccharomyces cerevisiae]; S-adenosyl-L-methionine + L-histidine715-[translation elongation factor 2] -> S-methyl-5'-thioadenosine + 2-[(3S)-3-amino-3-carboxypropyl]-L-histidine715-[translation elongation factor 2] (the enzyme is involved in diphthamide biosynthesis) [Mus musculus]
Function: malfunction (mutation in DPH2 blocks diphthamide biosynthesis) [Saccharomyces cerevisiae]; physiological function (required for diphthamide biosynthesis) [Mus musculus]; physiological function (the enzyme is involved in diphthamide biosynthesis) [Mus musculus, Saccharomyces cerevisiae]
Names used: Dph2 [Mus musculus, Saccharomyces cerevisiae]

Zhu, X.; Dzikovski, B.; Su, X.; Torelli, A.; Zhang, Y.; Ealick, S.; Freed, J.; Lin, H. Mechanistic understanding of Pyrococcus horikoshii Dph2, a [4Fe-4S] enzyme required for diphthamide biosynthesis (2011), Mol. Biosyst., 7, 74-81.
Organisms: Pyrococcus horikoshii
Protein: dph2 (O58832)
Natural substrates and products: S-adenosyl-L-methionine + L-histidine-[translation elongation factor 2] -> S-methyl-5'-thioadenosine + 2-[(3S)-3-amino-3-carboxypropyl]-L-histidine-[translation elongation factor 2] (first step of diphthamide biosynthesis, a unique posttranslational modification on a histidine residue of translational elongation factor 2); S-adenosyl-L-methionine + L-histidine600-[translation elongation factor 2] -> S-methyl-5'-thioadenosine + 2-[(3S)-3-amino-3-carboxypropyl]-L-histidine600-[translation elongation factor 2] (the enzyme is involved in diphthamide biosynthesis)
Substrates and products: S-adenosyl-L-methionine + L-histidine-[translation elongation factor 2] -> S-methyl-5'-thioadenosine + 2-[(3S)-3-amino-3-carboxypropyl]-L-histidine-[translation elongation factor 2]; S-adenosyl-L-methionine + L-histidine600-[translation elongation factor 2] -> S-methyl-5'-thioadenosine + 2-[(3S)-3-amino-3-carboxypropyl]-L-histidine600-[translation elongation factor 2] (the 3-amino-3-carboxypropyl radical is added to the imidazole ring in the pathway towards the formation of the product)
Metals and ions: Iron-sulfur cluster (each monomer contains three conserved cysteine residues that can bind a [4Fe-4S] cluster. In the reduced state, the [4Fe-4S] cluster can provide one electron to reductively cleave the bound S-adenosyl-L-methionine molecule. The chemistry requires only one [4Fe-4S] cluster to be present in the Dph2 dimer although each monomer can bind a [4Fe-4S] cluster); Iron-sulfur cluster (each monomer of the dimeric enzyme contains three conserved cysteine residues that can bind a [4Fe4S] cluster. In the reduced state, the [4Fe4S] cluster can provide one electron to reductively cleave the bound S-adenosyl-L-methionine molecule)
Function: physiological function (first step of diphthamide biosynthesis, a unique posttranslational modification on a histidine residue of translational elongation factor 2)
Variants: C163A (difference in the EPR spectrum of the reduced form, pronounced rhombic main features with greatly increased g-value anisotropy, mutant enzyme is able to transfer the the 3-amino-3-carboxypropyl group onto His600); C163A (mutant enzyme has lower activity than wild-type enzyme and can bind a [4Fe-4S] cluster); C259A/C287A (homodimeric mutant enzyme not stable. It is inactive and cannot bind a [4Fe-4S] cluster. Heterodimeric enzyme with a wild-type subunit and a mutant subunit is active); C287A (difference in the EPR spectrum, g-tensors are more axial than wild type, mutant enzyme is able to transfer the the 3-amino-3-carboxypropyl group onto His600); C287A (mutant enzyme has lower activity than wild-type enzyme and can bind a [4Fe-4S] cluster); C59A (difference in the EPR spectrum, g-tensors are more axial than wild type, mutant enzyme is able to transfer the the 3-amino-3-carboxypropyl group onto His600); C59A (mutant enzyme has lower activity than wild-type enzyme and can bind a [4Fe-4S] cluster); C59A/C287A (inactive mutant lacks the Fe-S cluster. A heterodimer of wild-type subunit and C59A/C287A mutant subunit is stable and active)
Subunits: homodimer; homodimer (2 * 34000, SDS-PAGE)
Molecular weight: 34000 Da (2 * 34000, SDS-PAGE)
pH optimum: 7.4 (assay at)
Temperature optimum: 65 °C (assay at)
Purification: wild-type and mutant enzymes
Names used: PhDph2; S-adenosyl-L-methionine:L-histidine 3-amino-3-carboxypropyltransferase

Zhang, Y.; Zhu, X.; Torelli, A.T.; Lee, M.; Dzikovski, B.; Koralewski, R.M.; Wang, E.; Freed, J.; Krebs, C.; Ealick, S.E. Lin, H.: Diphthamide biosynthesis requires an organic radical generated by an iron-sulphur enzyme (2010), Nature, 465, 891-896.
Organisms: Pyrococcus horikoshii
Protein: dph2 (O58832)
Reaction and mechanism: S-adenosyl-L-methionine + L-histidine-[translation elongation factor 2] = S-methyl-5'-thioadenosine + 2-[(3S)-3-amino-3-carboxypropyl]-L-histidine-[translation elongation factor 2] (unlike the enzymes in the radical S-adenosyl-L-methionine superfamily, Dph2 does not form the canonical 5'-deoxyadenosyl radical. Instead, it breaks the Cgamma,Met-S bond of S-adenosyl-L-methionine and generates a 3-amino-3-carboxylpropyl radical)
Natural substrates and products: S-adenosyl-L-methionine + L-histidine-[translation elongation factor 2] -> S-methyl-5'-thioadenosine + 2-[(3S)-3-amino-carboxypropyl]-L-histidine-[translation elongation factor 2]; S-adenosyl-L-methionine + L-histidine600-[translation elongation factor 2] -> S-methyl-5'-thioadenosine + 2-[(3S)-3-amino-3-carboxypropyl]-L-histidine500-[translation elongation factor 2] (the enzyme is involved in diphthamide biosynthesis)
Substrates and products: S-adenosyl-L-methionine + L-histidine600-[translation elongation factor 2] -> S-methyl-5'-thioadenosine + 2-[(3S)-3-amino-3-carboxypropyl]-L-histidine600-[translation elongation factor 2]
Metals and ions: Iron (a [4Fe4S] enzyme); Iron-sulfur cluster (contains a [4Fe-4S] cluster, contains 1.3 and 1.9 equivalent of iron and sulfur per polypeptide)
Function: physiological function (the enzyme is involved in diphthamide biosynthesis)
Subunits: homodimer
Crystal structure: crystal structure at 2.3 A resolution; hanging-drop vapour-diffusionmethod, X-ray crystal structure at 2.3 A resolution using selenomethionine single-wavelength anomalous diffraction phasing
Cloning: expressed in Escherichia coli; expression in Escherichia coli

Mattheakis, L.C.; Sor, F.; Collier, R.J. Diphthamide synthesis in Saccharomyces cerevisiae: structure of the DPH2 gene (1993), Gene, 132, 149-154.
Organisms: Saccharomyces cerevisiae, Saccharomyces cerevisiae FY251
Protein: DPH2 (P32461) [Saccharomyces cerevisiae, Saccharomyces cerevisiae FY251]
Natural substrates and products: L-histidine-[translation elongation factor 2] + S-adenosyl-L-methionine -> 2-((3S)-3-amino-3-carboxypropyl)-L-histidine-[translation elongation factor 2] + S-methyl-5'-thioadenosine [Saccharomyces cerevisiae, Saccharomyces cerevisiae FY251]
Cofactors: S-adenosyl-L-methionine (dependent on) [Saccharomyces cerevisiae]
Subunits: x * 60000, SDS-PAGE [Saccharomyces cerevisiae]; x * 59772, calculated from amino acid sequence [Saccharomyces cerevisiae]
Molecular weight: 59772 Da (x * 59772, calculated from amino acid sequence) [Saccharomyces cerevisiae]; 60000 Da (x * 60000, SDS-PAGE) [Saccharomyces cerevisiae]
Cloning: expressed in Escherichia coli [Saccharomyces cerevisiae]
Names used: diphthine synthase [Saccharomyces cerevisiae]; Dph2 [Saccharomyces cerevisiae]

Webb, T.R.; Cross, S.H.; McKie, L.; Edgar, R.; Vizor, L.; Harrison, J.; Peters, J.; Jackson, I.J. Diphthamide modification of eEF2 requires a J-domain protein and is essential for normal development (2008), J. Cell Sci., 121, 3140-3145.
Organisms: Mus musculus
Function: malfunction (loss of Dph4 results in lack of diphthamide modification of eEF2 and resistance to diphtheria toxin. Dph4 mutant mice are growth retarded and have a specific digit defect with one or more additional preaxial digits)
Localisation: cytoskeleton
Source tissue: embryo
Cloning: expressed in Escherichia coli and in NIH-3T3 cells
Names used: DPH4

Dong, M.; Horitani, M.; Dzikovski, B.; Pandelia, M.E.; Krebs, C.; Freed, J.H.; Hoffman, B.M.; Lin, H. An organometallic complex formed by an unconventional radical SAM enzyme (2016), J. Am. Chem. Soc., 138, 9755-9758.
Organisms: Pyrococcus horikoshii
Protein: dph2 (O58832)
Substrates and products: L-histidine-[translation elongation factor 2] + S-adenosyl-L-methionine -> 2-((3S)-3-amino-3-carboxypropyl)-L-histidine-[translation elongation factor 2] + S-methyl-5'-thioadenosine; L-histidine-[translation elongation factor 2] + [[(2S,3S,4R,5R)-5-(6-amino-9H-purin-9-yl)-3,4-dihydroxytetrahydrofuran-2-yl]methyl][(2E)-3-carboxyprop-2-en-1-yl]methylsulfonium -> 2-(3-carboxyprop-2-en-1-yl)-L-histidine-[translation elongation factor 2] + S-methyl-5'-thioadenosine (S-adenosyl-L-methionine analogue, in which the 3-amino-3-carboxypropyl group is replaced with a 3-carboxyallyl group. The analogue is cleaved by Dph2, yielding a paramagnetic (S = 1/2) species, which is assigned to a complex formed between the reaction product, alpha-sulfinyl-3-butenoic acid, and the [4Fe-4S] cluster. Data support a pi-complex between the C=C double bond of alpha-sulfinyl-3-butenoic acid and the unique iron of the [4Fe-4S] cluster, i.e. a radical S-adenosyl-L-methionine-related [4Fe-4S]+ cluster forming an organometallic complex with an alkene)
Cofactors: [4Fe-4S]-center (cleavage of a S-adenosyl-L-methionine analogue, in which the 3-amino-3-carboxypropyl group is replaced with a 3-carboxyallyl group, yields a paramagnetic (S = 1/2) species, which is assigned to a complex formed between the reaction product, alpha-sulfinyl-3-butenoic acid, and the [4Fe-4S] cluster. Data support a pi-complex between the C=C double bond of alpha-sulfinyl-3-butenoic acid and the unique iron of the [4Fe-4S] cluster, i.e. a radical S-adenosyl-L-methionine-related [4Fe-4S]+ cluster forming an organometallic complex with an alkene)
Names used: Dph2

Abdel-Fattah, W.; Scheidt, V.; Uthman, S.; Stark, M.J.; Schaffrath, R. Insights into diphthamide, key diphtheria toxin effector (2013), Toxins, 5, 958-968.
Organisms: Saccharomyces cerevisiae
Function: physiological function (diphthamide biosynthesis proteins Dph1 and Dph2 interact and the first step of diphthamide formation on eukaryotic translation elongation factor eEF2 requires a complex formed in vivo between Dph1, Dph2 and Dph3)
Cloning: expression in Escherrichia coli
Names used: Dph2

Fenwick, M.; Dong, M.; Lin, H.; Ealick, S. The crystal structure of Dph2 in complex with elongation factor 2 reveals the structural basis for the first step of diphthamide biosynthesis (2019), Biochemistry, 58, 4343-4351 .
Organisms: Methanobrevibacter smithii, Methanobrevibacter smithii DSM 861
Protein: Msm_1358 (A5UMY5) [Methanobrevibacter smithii, Methanobrevibacter smithii DSM 861]
Natural substrates and products: S-adenosyl-L-methionine + L-histidine-[translation elongation factor 2] -> S-methyl-5'-thioadenosine + 2-[(3S)-3-amino-3-carboxypropyl]-L-histidine-[translation elongation factor 2] [Methanobrevibacter smithii, Methanobrevibacter smithii DSM 861]
Cofactors: [4Fe-4S]-center [Methanobrevibacter smithii]
Subunits: homodimer (2 * 37000, SDS-PAGE) [Methanobrevibacter smithii]
Crystal structure: enzyme in complex with elongation factor 2, hanging drop vapor diffusion method, using 100 mM Tris (pH 7.2), 200 mM MgSO4, and 21% (w/v) PEG 400 [Methanobrevibacter smithii]
Cloning: expressed in Escherichia coli NiCo21(DE3) cells [Methanobrevibacter smithii]
Purification: immobilized nickel and benzamidine affinity column chromatography [Methanobrevibacter smithii]
Names used: diphthine synthase [Methanobrevibacter smithii]; Dph2 [Methanobrevibacter smithii]

Dong, M.; Horitani, M.; Dzikovski, B.; Freed, J.; Ealick, S.; Hoffman, B.; Lin, H. Substrate-dependent cleavage site selection by unconventional radical S-adenosylmethionine enzymes in diphthamide biosynthesis (2017), J. Am. Chem. Soc., 139, 5680-5683 .
Organisms: Pyrococcus horikoshii
Natural substrates and products: 5'-deoxy-5'-(3-(3-N,N-dimethylamino)phenoxy)propyl-5'-methyl-5'-thioadenosine + a protein -> 5'-deoxy-5'-(3-(3-N,N-dimethylamino)phenoxy)propyl-5'-thioadenosine + a methylated protein; 5'-deoxy-5'-(3-phenoxy)propyl-5'-methyl-5'-thioadenosine + a protein -> 5'-deoxy-5'-(3-phenoxy)propyl-5'-thioadenosine + a methylated protein; S-adenosyl-L-methionine + L-histidine-[translation elongation factor 2] -> S-methyl-5'-thioadenosine + 2-[(3S)-3-amino-3-carboxypropyl]-L-histidine-[translation elongation factor 2]
Cofactors: [4Fe-4S]-center
Subunits: homodimer (2 * 40000, SDS-PAGE)
Names used: Dph2

Dong, M.; Dando, E.; Kotliar, I.; Su, X.; Dzikovski, B.; Freed, J.; Lin, H. The asymmetric function of Dph1-Dph2 heterodimer in diphthamide biosynthesis (2019), J. Biol. Inorg. Chem., 24, 777-782 .
Organisms: Saccharomyces cerevisiae
Natural substrates and products: S-adenosyl-L-methionine + L-histidine-[translation elongation factor 2] -> S-methyl-5'-thioadenosine + 2-[(3S)-3-amino-3-carboxypropyl]-L-histidine-[translation elongation factor 2]
Substrates and products: no activity is detected using dithionite or the Dph3/Cbr1/NADH system as the reductant
Cofactors: [4Fe-4S]-center
Variants: C106A (the mutant shows wild type activity); C128A (the mutant shows reduced activity compared to the wild type enzyme); C304A (the mutant shows wild type activity); C362A (the mutant shows reduced activity compared to the wild type enzyme)
Subunits: heterodimer (1 * 60000 + 1 * 40000, SDS-PAGE)
Names used: Dph1-Dph2

Dong, M.; Zhang, Y.; Lin, H. Methods for studying the radical SAM enzymes in diphthamide biosynthesis (2018), Methods Enzymol., 606, 421-438 .
Organisms: Pyrococcus horikoshii, Saccharomyces cerevisiae, Saccharomyces cerevisiae BY4741
Natural substrates and products: S-adenosyl-L-methionine + L-histidine-[translation elongation factor 2] -> S-methyl-5'-thioadenosine + 2-[(3S)-3-amino-3-carboxypropyl]-L-histidine-[translation elongation factor 2] [Saccharomyces cerevisiae, Pyrococcus horikoshii, Saccharomyces cerevisiae BY4741]
Cofactors: [4Fe-4S]-center [Saccharomyces cerevisiae, Pyrococcus horikoshii]
Subunits: heterodimer (1 * 60000 + 1 * 40000, SDS-PAGE) [Saccharomyces cerevisiae]; homodimer (2 * 40000, SDS-PAGE) [Pyrococcus horikoshii]
Cloning: expressed in Escherichia coli BL21(DE3) cells [Saccharomyces cerevisiae, Pyrococcus horikoshii]
Purification: Ni-NTA agarose resin column chromatography [Saccharomyces cerevisiae, Pyrococcus horikoshii]
Names used: diphthamide biosynthesis protein 2 [Pyrococcus horikoshii]; Dph1-Dph2 [Saccharomyces cerevisiae]; Dph2 [Pyrococcus horikoshii]